Regulator: AJUBA (ajuba LIM protein)
Species: Homo sapiens
Database: CollecTRI2
Regulator class: transcription cofactor
Content: signed links from curated resources and from text mining of abstracts (ExTRI2); counts in brackets are statements of an increase or a decrease

Activated targets (15):
- AKT1 (AKT serine/threonine kinase 1): ExTRI2 (3 up, 0 down); PMID 22105346, 15728191
- AURKA (aurora kinase A): ExTRI2 (4 up, 0 down); PMID 13678582, 24680704, 24499673
- BCL2L1 (BCL2 like 1): ExTRI2; PMID 30690182
- CDH2 (cadherin 2): ExTRI2 (3 up, 0 down); PMID 34173718, 31938233
- CEBPA (CCAAT enhancer binding protein alpha): ExTRI2 (3 up, 0 down); PMID 34619292
- CEBPB (CCAAT enhancer binding protein beta): ExTRI2; PMID 34619292
- CTNNB1 (catenin beta 1): ExTRI2; PMID 31938233
- ESR1 (estrogen receptor 1): ExTRI2 (2 up, 0 down); PMID 30597111
- MMP10 (matrix metallopeptidase 10): ExTRI2 (2 up, 0 down); PMID 27172796
- MMP13 (matrix metallopeptidase 13): ExTRI2 (2 up, 0 down); PMID 27172796
- PKIA (cAMP-dependent protein kinase inhibitor alpha): ExTRI2 (2 up, 0 down); PMID 15870270
- PPARG (peroxisome proliferator activated receptor gamma): ExTRI2 (4 up, 0 down); PMID 34619292, 26113042
- SLC2A1 (solute carrier family 2 member 1): ExTRI2; PMID 30690182
- SLC2A3 (solute carrier family 2 member 3): ExTRI2 (2 up, 0 down); PMID 35178446
- SNAI1 (snail family transcriptional repressor 1): ExTRI2; PMID 31740385, 24673742

Repressed targets (13):
- ARHGAP31 (Rho GTPase activating protein 31): ExTRI2 (0 up, 2 down); PMID 28835688
- ATR (ATR checkpoint kinase): ExTRI2; PMID 29934626
- CCND1 (cyclin D1): ExTRI2 (1 up, 1 down); PMID 30690182, 30041665
- CDH1 (cadherin 1): ExTRI2 (0 up, 2 down); PMID 18347060, 31938233, 29299158, 20501852
- GFI1 (growth factor independent 1 transcriptional repressor): ExTRI2; PMID 18805794
- IFIT2 (interferon induced protein with tetratricopeptide repeats 2): ExTRI2 (0 up, 2 down); PMID 27893714
- ISL1 (ISL LIM homeobox 1): ExTRI2; PMID 36457985
- JAK1 (Janus kinase 1): ExTRI2; PMID 27893714
- NKX2-1 (NK2 homeobox 1): ExTRI2; PMID 11438542
- PPP3CA (protein phosphatase 3 catalytic subunit alpha): ExTRI2; PMID 30041665
- STAT1 (signal transducer and activator of transcription 1): ExTRI2; PMID 27893714
- TP53 (tumor protein p53): ExTRI2 (0 up, 5 down); PMID 36931700, 23755068
- YAP1 (Yes1 associated transcriptional regulator): ExTRI2 (2 up, 3 down); PMID 29126926, 30690182, 30041665, 24336325

Targets with no sign in the literature, given a positive sign by the database's default rules (5):
- MCM2 (minichromosome maintenance complex component 2): ExTRI2; PMID 35535434
- MCM7 (minichromosome maintenance complex component 7): ExTRI2; PMID 35535434
- RAC1 (Rac family small GTPase 1): ExTRI2; PMID 28835688, 15728191
- SKP2 (S-phase kinase associated protein 2): ExTRI2; PMID 35535434
- SLC1A2 (solute carrier family 1 member 2): ExTRI2; PMID 11860269
